A biosynthetic gene cluster
Organism: Tannerella forsythia 92A2 (NCBI taxon 203275)
Biosynthetic class: other
Locus: CP003191.1, positions 1153920-1164630
Annotation: completeness unknown, quality questionable.

Genes, in cluster order
- BFO_1063 (AEW21153.1; 230 aa, - strand): putative N-acylneuraminate cytidylyltransferase
- BFO_1064 (AEW21762.1; 345 aa, - strand): nucleotidyl transferase. predicted role: biosynthetic, additional; domains NTP_transf_3
- neuC (BFO_1065, AEW22424.1; 384 aa, - strand): UDP-N-acetyl-D-glucosamine 2-epimerase, UDP-hydrolysing. predicted role: biosynthetic, additional; domains Epimerase_2; EC 3.1.4.-, 5.1.3.-
- neuB (BFO_1066, AEW22517.1; 336 aa, - strand): N-acetylneuraminate synthase. EC 2.5.1.56
- BFO_1067 (AEW20712.1; 59 aa, - strand): hypothetical protein
- BFO_1068 (AEW21549.1; 344 aa, - strand): polysaccharide deacetylase
- BFO_1069 (AEW21992.1; 311 aa, - strand): hypothetical protein
- fabHA_2 (BFO_1070, AEW19766.1; 331 aa, - strand): beta-ketoacyl-acyl-carrier-protein synthase III. predicted role: biosynthetic, additional; domains fabH; EC 2.3.1.180
- BFO_1071 (AEW19840.1; 249 aa, - strand): oxidoreductase, short chain dehydrogenase/reductase family protein. predicted role: biosynthetic, additional; domain order PKS_KR
- BFO_1072 (AEW20475.1; 76 aa, - strand): hypothetical protein. predicted role: biosynthetic, additional; domain order PP-binding
- BFO_1073 (AEW19965.1; 384 aa, - strand): DegT/DnrJ/EryC1/StrS aminotransferase family protein. predicted role: biosynthetic, additional; domain order Beta_elim_lyase
- BFO_1074 (AEW22543.1; 325 aa, - strand): NAD dependent epimerase/dehydratase family protein. predicted role: biosynthetic, additional; domain order NAD_binding_4

References: PMID 27986835

This cluster makes legionaminic acid (MIBiG BGC0001651).

Compounds
- legionaminic acid: C9H18N2O6, 250.1165 Da; SMILES C[C@H]([C@H]([C@H]1[C@@H]([C@H](C[C@](O1)(C(=O)O)O)O)N)N)O; database ids pubchem:70678967